Urea degradation in Parafrankia sp. (strain EAN1pec)

Class: Nitrogen metabolism

Sub-pathway: CO(2) and NH(3) from urea (urease route)
Step 1 of 1: Urease subunit alpha, gene ureC (Franean1_5695), UniProt A8L7B0, EC 3.5.1.5
  urea + 2 H2O + H(+) = hydrogencarbonate + 2 NH4(+) [RHEA:20557]
  Cofactors: Ni cation
  Location: Cytoplasm
  Evidence for the pathway: by sequence model
